Relations of Homo sapiens OR2A9P in Comparative Toxicogenomics Database, through Pathway Commons
Pathway Commons computed the links between genes from records about chemicals. Many just mean that two genes share a chemical or a treatment in the cited papers.

OR2A9P is affected by 5-aza-2'-deoxycytidine [PMID 23300844]; CGP 52608 [PMID 28238834]; Zinc deficiency [PMID 18356318]; benzo[a]pyrene [PMID 20064835]; butanal [PMID 26079696]; cisplatin [PMID 23300844]; nickel sulfate [PMID 22714537]; potassium chromate [PMID 22714537]; silicon dioxide [PMID 25895662]; sodium arsenite [PMID 34032870].
OR2A9P is in a complex with RORA.